polaprezinc
Mus musculus, Comparative Toxicogenomics Database, MeSH C061957

Polaprezinc results in increased expression of mRNA:
- Rgn, Runx2 (PMID 18327666)

Effects on cell and tissue processes:
- polaprezinc inhibits the reaction [Cyclophosphamide results in increased behavioral response to chemical pain], in Urinary Bladder (PMID 29129814)
- polaprezinc inhibits the reaction [Cyclophosphamide results in increased sensory perception of pain], in Urinary Bladder (PMID 29129814)
